Lyases; Carbon-carbon lyases; Aldehyde-lyases
Rhea reaction RHEA:87027

Enzyme classification: EC 4.1.2.68, Lyases; Carbon-carbon lyases; Aldehyde-lyases
Equation: 11-deoxycortisol = glycolaldehyde + androst-4-ene-3,17-dione
Left side:
- 11-deoxycortisol: CHEBI:28324; formula C21H30O4, charge 0; SMILES C[C@]12CCC(=O)C=C1CC[C@@H]1[C@@H]2CC[C@@]2(C)[C@H]1CC[C@]2(O)C(=O)CO
Right side:
- glycolaldehyde: CHEBI:17071; formula C2H4O2, charge 0; SMILES O=CCO
- androst-4-ene-3,17-dione: CHEBI:16422; formula C19H26O2, charge 0; SMILES C[C@]12CCC(=O)C=C1CC[C@@H]1[C@@H]2CC[C@]2(C)C(=O)CC[C@@H]12
Status: approved, chemically balanced.
Cross-references: MetaCyc RXN-25420

Literature: PMID:29572237, PMID:3475510
